# Hydroxyurea
KEGG compound C07044
Also called: Hydroxycarbamide

## Properties
- Formula: CH4N2O2
- Exact mass: 76.0273
- Mol weight: 76.06

## Reactions
- O-Acetyl-L-serine + Hydroxyurea <=> O-Ureido-L-serine + Acetate (R10461, EC 2.6.99.3)
- N(omega)-Hydroxyarginine + H2O <=> L-Ornithine + Hydroxyurea (R10466, EC 3.5.3.25)

## Pathways
- Biosynthesis of various antibiotics (map00998)
- Metabolic pathways (map01100)
- Biosynthesis of secondary metabolites (map01110)

## Modules
- Cycloserine biosynthesis, arginine/serine => cycloserine (M00785)

## Comment
- Same as: D00341

## Cross-references
- CAS: 127-07-1
- PubChem: 9256
- PDB-CCD: NHY[PDBj]
- NIKKAJI: J2.937H
